Coenzyme A biosynthesis in Prochlorococcus marinus (strain MIT 9313)

Class: Cofactor biosynthesis

Sub-pathway: CoA from (R)-pantothenate
Step 4 of 5: Phosphopantetheine adenylyltransferase, gene coaD (PMT_0722), UniProt Q7V7L9, EC 2.7.7.3
  (R)-4'-phosphopantetheine + ATP + H(+) = 3'-dephospho-CoA + diphosphate [RHEA:19801]
  Cofactors: Mg(2+)
  Location: Cytoplasm
  Evidence for the pathway: by sequence model
Step 5 of 5: Dephospho-CoA kinase, gene coaE (PMT_2136), UniProt Q7V435, EC 2.7.1.24
  3'-dephospho-CoA + ATP = ADP + CoA + H(+) [RHEA:18245]
  Location: Cytoplasm
  Evidence for the pathway: by sequence model
